Candidate Homo sapiens genes, from OCR of the figure and alias matching: NRG1

Caption: Model of the lipid asymmetry signaling pathway. A signal from moderate increases in pH induces expression of the pH-responsive genes through activation of the Rim101 pathway. The same Rim101 pathway transduces a signal resulting in Rsb1 expression, but other pathways, such as that involving Mot3 and Mck1, are also required. Changes in lipid asymmetry, caused either by a flip or flop mutation, induce activation of the Rim101 pathway and probably of the Mot3/Mck1-related pathways as well. However, these pathways are activated differently by the flip or flop mutation. The Rim101 pathway is activated more strongly by the flip mutation, whereas other pathways seem to be activated more predominantly by the flop mutation. Pdr1 may act as a basic transcription factor, since little Rsb1 expression was observed in pdr1Δ cells.
Paper: The Rim101 Pathway Is Involved in Rsb1 Expression Induced by Altered Lipid Asymmetry. Mika Ikeda, et al. Mol Biol Cell. 2008 May;19(5):1922-1931. PMC2366876, F7
Pathway figure: Model of the lipid asymmetry signaling pathway
